Denosumab (USAN)
KEGG drug D03684
Also called: Denosumab (genetical recombination) (JAN); Denosumab (genetical recombination) [Denosumab biosimilar 1] (JAN); Denosumab-dssb; Denosumab-bmwo; Ospomyv (TN); Prolia (TN); Ranmark (TN); Xbryk (TN); Xgeva (TN)

[Properties]
  Formula: C6404H9912N1724O2004S50
  Exact mass: 144631.2738
  Mol weight: 144720.92
  Type: Monoclonal antibody

[Efficacy]
  Osteoporosis agent, Anti-RANKL antibody

[Diseases]
  Osteoporosis
  Multiple myeloma
  Giant cell tumor of bone

[Targets]
  TNFSF11 (RANKL, CD254)

[Pathways of the targets]
  Cytokine-cytokine receptor interaction (hsa04060)
  Osteoclast differentiation (hsa04380)

[Class]
  Anti-inflammatory
  DG01985  Disease modifying anti-rheumatic drug (DMARD)
  Musculo-skeletal system agent
  DG03232  Osteoporosis agent

[Classification]
  Anatomical Therapeutic Chemical (ATC) classification > M MUSCULO-SKELETAL SYSTEM > M05 DRUGS FOR TREATMENT OF BONE DISEASES > M05B DRUGS AFFECTING BONE STRUCTURE AND MINERALIZATION > M05BX Other drugs affecting bone structure and mineralization > M05BX04 Denosumab
  USP drug classification > Antineoplastics > Antineoplastic Adjuncts/Mitigators > Denosumab
  USP drug classification > Metabolic Bone Disease Agents > RANK Ligand Inhibitors > Denosumab
  Therapeutic category of drugs in Japan > 3  Agents affecting metabolism > 39  Other agents affecting metabolism > 399  Miscellaneous > 3999  Others
  Drug groups > Anti-inflammatory > DG01985  Disease modifying anti-rheumatic drug (DMARD)
  Drug groups > Musculo-skeletal system agent > DG03232  Osteoporosis agent
  Drug classes > Antirheumatic agent > DG01985  Disease modifying anti-rheumatic drug (DMARD)
  Drug classes > Musculo-skeletal system agent > DG03232  Osteoporosis agent
  Target-based classification of drugs > Signaling molecules and receptors > Cytokines > Tumor necrosis factors > TNFSF11 (RANKL, CD254)
  New drug approvals in the USA [br08319.html] > New molecular entities and new therapeutic biological products
  New drug approvals in Europe [br08329.html] > European public assessment reports (EPAR) authorised medicine
  New drug approvals in Japan [br08318.html] > Drugs with new active ingredients
  New drug approvals in the USA, Europe and Japan [br08328.html] > Approval dates by FDA, EMA and PMDA

[Comment]
  Therapeutic category: 3999
  ATC code: M05BX04
  Product: D03684<JP/US>

[Cross-references]
  CAS: 615258-40-7
  PubChem: 17397780
